Organisms with evidence: Cucumis melo, Petunia x hybrida
Source: PlantCyc 17.0

Reactions in order:
1. 2-phenylethanol + acetyl-CoA => phenylethyl acetate + coenzyme A (EC 2.3.1.224)
   enzyme: 2-phenylethanol acetyltransferase [Petunia x hybrida], gene not recorded; evidence: PMID 12692346, 16525891. Note: The gene encoding the enzyme designated as geraniol acetyltransferase (RhAAT1) in Rosa hybrida was expressed in Petunia hybrida under the control of a CaMV-35S promoter. Although in rose the enzyme only had negligible activity towards 2-phenylethanol () the enzyme in transgenic Petunia and the partially purified recombinant protein (E. coli) exhibited significant benzyl alcohol- and phenylethanol acetyltransferase activity indicating that the preferred substrate in vitro might be non-natural and different from the actual in vivo substrates.
   enzyme: melon alcohol acetyltransferase [Cucumis melo], encoded by AAT. Note: The gene expressing alcohol acetyltransferase has been inserted in antisense orientation in melon (Cucumis melo). Volatile esters such as phenylethyl acetate decreased in the transformed plant to about 78% of the wild type. Even more significant was the change in the amount of corresponding alcohols and aldehydes, with an increase of 3.2 times and 2.4 times, respectively. These changes indicate that alcohol acetyltransferases play a key role in producing volatile esters.

Genes (1): AAT

The pathway described above is: phenylethyl acetate biosynthesis

Identifier: PWY-7075
Pathway class: Aromatic Compound Biosynthesis; Aroma Compound Biosynthesis; Metabolite Interconversion
Linked pathways: 2-phenylethanol -> phenylethanol biosynthesis
Expected taxonomic range: Spermatophyta
References: PMID 15326281, 15862098, 12692346, 16525891, 13058402, 16845703

Summary:
Phenylethyl acetate has been found in a number of plants and belongs to the major group of volatile esters which define scent in flowering plants. The many volatiles that determine the composition of scent in plants are biosynthesized by a relatively small number of enzymes [PMID 15326281] which belong to basically three gene families: O-methyltransferases, acyltransferases and terpene synthases [PMID 15862098]. Acetyltransferases generally express activities towards a broader substrate spectrum; the ones which specifically acetylate 2-phenylethanol have been identified in the genus Rosa [PMID 12692346], Petunia [PMID 16525891] and Cucumis. However, to determine their role with certainty in vivo is difficult and often remains to be elucidated. It has been proposed that the specificity of acetyltransferases may be dependent on the availability of substrates and that the preferred substrates ascertained in vitro may not be consistent with the in vivo 'natural' substrate of the acetyltransferase [PMID 16525891]. The corresponding esterases which would convert phenylethyl acetate back to 2-phenylethanol still remain to be determined. However, enzymes expressing activities towards similar compounds like 1-phenylethyl acetate or phenyl acetate [PMID 13058402] in plants and microorganisms [PMID 16845703] have already been reported.
